An enzyme

Reactions in KEGG
* ent-Sandaracopimaradien-3beta-ol + [Reduced NADPH---hemoprotein reductase] + Oxygen <=> Oryzalexin D + [Oxidized NADPH---hemoprotein reductase] + H2O (R11658)

The enzyme described above: Transferred to 1.14.14.123
EC 1.14.13.193
Class: Oxidoreductases > Acting on paired donors, with incorporation or reduction of molecular oxygen > With NADH or NADPH as one donor, and incorporation of one atom of oxygen into the other donor

Comment
* Transferred entry: oryzalexin D synthase. Now EC 1.14.14.123, oryzalexin D synthase

History
* EC 1.14.13.193 created 2014, deleted 2018
